Organism: Homo sapiens
Source: DisGeNet, disease

Members (12):
ABCB1, COMT, DDC, DGCR8, DTNBP1, IFNA2, LMX1B, MAOA, NOS1, POMC, TRPC6, XK

Category: Diagnosis, Psychiatric